An enzyme

Reaction
  AMP + H2O = IMP + NH3

Reactions in KEGG
  AMP + H2O <=> IMP + Ammonia (R00181)

Substrates
  AMP; H2O

Products
  IMP; NH3

Pathways
  Purine metabolism (map00230)
  Metabolic pathways (map01100)
  Biosynthesis of secondary metabolites (map01110)

Name of this enzyme: AMP deaminase
EC 3.5.4.6
Class: Hydrolases > Acting on carbon-nitrogen bonds, other than peptide bonds > In cyclic amidines
Systematic name: AMP aminohydrolase
Also called: adenylic acid deaminase; AMP aminase; adenylic deaminase; adenylate deaminase; 5-AMP deaminase; adenosine 5-monophosphate deaminase; 5-adenylate deaminase; adenyl deaminase; 5-adenylic acid deaminase; adenosine monophosphate deaminase; adenylate aminohydrolase; adenylate desaminase; adenosine 5-phosphate aminohydrolase; 5-adenylate deaminase

Comment
  cf. EC 3.5.4.17 adenosine-phosphate deaminase.

Orthologs
  AMP deaminase (AMPD, K01490): human AMPD1, AMPD2, AMPD3; budding yeast AMD1; Arabidopsis FAC1

History
  EC 3.5.4.6 created 1961

References
  KALCKAR HM. Differential spectrophotometry of purine compounds by means of specific enzymes;  studies of the enzymes of purine metabolism. J Biol Chem 167:461-75 (1947) PMID:20285041
  LEE YP. 5'-Adenylic acid deaminase. I. Isolation of the crystalline enzyme from rabbit skeletal muscle. J Biol Chem 227:987-92 (1957) PMID:13463019
  LEE YP. 5'-Adenylic acid deaminase. II. Homogeneity and physicochemical properties. J Biol Chem 227:993-8 (1957) PMID:13463020
  LEE YP. 5'-Adenylic acid deaminase. III. Properties and kinetic studies. J Biol Chem 227:999-1007 (1957) PMID:13463021
  MENDICINO J and MUNTZ JA. The activating effect of adenosine triphosphate on brain adenylic deaminase. J Biol Chem 233:178-83 (1958) PMID:13563464
  TURNER DH and TURNER JF. Adenylic deaminase of pea seeds. Biochem J 79:143-7 (1961) PMID:13778717
  WEIL-MALHERBE H and GREEN RH. Ammonia formation in brain.  II.  Brain adenylic deaminase. Biochem J 61:218-24 (1955) PMID:13260201
